Caption: When partially ionized at pH 7, trimethoprim is seen to impact on metabolism directly associated with the dihydrofolate pathway, as well as off-target effects upon nucleotide, sugar and amino acid metabolism, glycolysis, the TCA cycle, and up-regulation of osmoprotectants. When trimethoprim is in a poorly ionized state (pH 5), it appears to have a profound effect upon the up-regulation of amino acid metabolism.
Paper: pH plays a role in the mode of action of trimethoprim on Escherichia coli. Haitham AlRabiah, et al. PLoS One. 2018;13(7):e0200272. PMC6044521, F7
Pathway figure: pH plays a role in the mode of action of trimethoprim on Escherichia coli
